Curated chemical-gene interactions, Comparative Toxicogenomics Database
Organism: Gallus gallus

The compound results in decreased activity of protein:
- PNPLA6 (PMID 8492300)

Compound: tabun (MeSH C009374)
